Caption: Role of adrenergic receptor on AMPA receptor trafficking-induced synaptic plasticity.A schema showing the hypothesis of antidepressant-induced activation of α2-adrenoceptor stimulation following the noradrenaline (NA)-reuptake inhibitors (NRIs)-blocked NA transporter at the presynaptic side. Enhanced released of NA stimulated the β3-adrenoceptor which promotes the induction of brain derived neurotrophic factor (BDNF) expression and α-amino-3-hydroxy-5-methyl-4-isoxazolepropionic acid (AMPA) receptor trafficking signaling. β3-adrenoceptor is coupled with Gs protein which activates the adenylyl cyclase (AC) on the plasma membrane. AC activation produces the cyclic AMP (cAMP) which regulates the protein kinase A (PKA). PKA phosphorylates the cAMP response element-binding protein (CREB) which regulates the transcription of the BDNF. Gs protein coupled receptor activates another signal transduction mechanisms, such as phosphoinositide-3 kinase (PI3K) pathway which phosphorylates the Akt. Activated Akt phosphorylates the mammalian target of rapamycin (mTOR) which leads the translation of BDNF. A BDNF is capable of increasing the mRNA expression of glutamate receptor (GluR)1 and GluR2 subunit of AMPA receptor through interacting with the TrkB, a receptor of BDNF and promote the synaptic localization of GluR1 via transportation of postsynaptic density (PSD)-95 protein from the soma to the dendritic regions to anchor the GluR1 at the synaptic membrane in a PI3K-AKT-dependent process. This process also plays a role in maintaining the long-term potentiation (LTP) which is thought to be an effect of antidepressants in hippocampus. ER: Endoplasmic reticulum.
Paper: Molecular mechanism of noradrenaline during the stress-induced major depressive disorder. Kenjiro Seki, et al. Neural Regen Res. 2018 Jul;13(7):1159-1169. PMC6065220, F2
Pathway figure: Molecular mechanism of noradrenaline during the stress-induced major depressive disorder.
